Pathway figure: Predicted pathways for degradation, transport, and metabolism of chitin by M
Paper: Genomic Analysis and Initial Characterization of the Chitinolytic System of Microbulbifer degradans Strain 2-40. Michael B. Howard, et al. J Bacteriol. 2003 Jun;185(11):3352-3360. PMC155392, F3
Candidate Homo sapiens genes, from OCR of the figure and alias matching: CHIA, CP, NAGA

Caption: Predicted pathways for degradation, transport, and metabolism of chitin by M. degradans strain 2-40. Chitin in the environment is depolymerized to chitooligosaccharides (COS) by secreted ChiA, ChiB, and ChiC. Secreted CbpA may act as an anchor between the polymer and the bacterium. Once degraded, chitooligosaccharides are transported to the periplasm and degraded to GlcNAc and chitobiose by CdxA. Chitobiose is further degraded to GlcNAc by HexA and HexB. GlcNAc and some chitobiose are likely to be transported to the cytoplasm, perhaps via specific PTS transporters. Once in the cytoplasm, chitobiose may serve as a signaling molecule or can be degraded by HexC to form GlcNAc. GlcNAc may be shunted to cell wall biogenesis or modified and isomerized to form fructose-6-P, which is then metabolized via the glycolytic pathway. Abbreviations: OM, outer membrane; PP, periplasm; IM, inner membrane; CP, cytoplasm.
